Pathway: tricarboxylic acid cycle
Organism: Rhodospirillum centenum (strain ATCC 51521 / SW)

Class: Carbohydrate metabolism

Sub-pathway: succinate from succinyl-CoA (ligase route)
Step 1 of 1: Succinate--CoA ligase [ADP-forming] subunit beta, gene sucC (RC1_2187), UniProt B6IP72, EC 6.2.1.5
  succinyl-CoA + ADP + phosphate => succinate + ATP + CoA [RHEA:17661]
  succinyl-CoA + GDP + phosphate => GTP + succinate + CoA [RHEA:22120]
  Cofactors: Mg(2+)
  Function: Succinyl-CoA synthetase functions in the citric acid cycle (TCA), coupling the hydrolysis of succinyl-CoA to the synthesis of either ATP or GTP and thus represents the only step of substrate-level phosphorylation in the TCA. The beta subunit provides nucleotide specificity of the enzyme and binds the substrate succinate, while the binding sites for coenzyme A and phosphate are found in the alpha subunit.
  Evidence for the pathway: by sequence model
